Bsx (MGI:MGI:2669849)
GO-CAM causal activity model. Organism: Mus musculus.

Annotated activities:
- Bsx has DNA-binding transcription factor activity [direct assay: PMID 17353277]
- Bsx acts causally upstream of or within positive regulation of transcription by RNA polymerase II (input Agrp) [direct assay, genetic interaction: PMID 17550780]
- Bsx acts causally upstream of or within positive regulation of transcription by RNA polymerase II [direct assay: PMID 17353277]
- Bsx acts causally upstream of or within locomotory behavior [mutant phenotype: PMID 17550780]
- Bsx acts causally upstream of or within mammary gland involution [mutant phenotype: PMID 17485440]
- Bsx acts causally upstream of or within eating behavior [mutant phenotype: PMID 17550780]
- Bsx acts causally upstream of or within positive regulation of transcription by RNA polymerase II (input Npy) [direct assay: PMID 17550780]
- Bsx has protein binding; input Creb1 [physical interaction: PMID 17550780]
- Bsx has sequence-specific DNA binding; input Npy [direct assay: PMID 17550780]
- Bsx has sequence-specific DNA binding [direct assay: PMID 17353277]
- Bsx has sequence-specific DNA binding; input Agrp [direct assay: PMID 17550780]
Other statements:
- Bsx (located in cytoplasm) [direct assay: PMID 17353277]
- Bsx (located in nucleus (part of arcuate nucleus)) [direct assay: PMID 17550780]
- Bsx (located in nucleus) [direct assay: PMID 17353277]
- Bsx (part of transcription regulator complex) [direct assay: PMID 17550780]